Ortholog: toll-like receptor 1
KEGG ortholog K05398
Symbol: TLR1, CD281

[Pathways]
- Phagosome (map04145)
- Toll-like receptor signaling pathway (map04620)
- Tuberculosis (map05152)

[Diseases]
- Leprosy (H00344)
- Inflammatory bowel disease (IBD) (H01227)

[Functional classification]
- KEGG Orthology (KO) > Brite Hierarchies > Protein families: signaling and cellular processes > Pattern recognition receptors
- KEGG Orthology (KO) > Brite Hierarchies > Protein families: signaling and cellular processes > CD molecules
- Pattern recognition receptors > Membrane-bound pattern recognition receptors > Toll-like receptors
- CD molecules > Proteins

[Genes in model organisms]
- Homo sapiens (human): TLR1
- Mus musculus (house mouse): Tlr1
- Rattus norvegicus (rat): Tlr1
- Danio rerio (zebrafish): tlr1

[References]
- Rock FL et al. A family of human receptors structurally related to Drosophila Toll. Proc Natl Acad Sci U S A 95:588-93 (1998) PMID:9435236
- Akira S and Takeda K. Toll-like receptor signalling. Nat Rev Immunol 4:499-511 (2004) doi:10.1038/nri1391
